Type: protein family
Organism: Homo sapiens

Curated causal relations that act on it:
DCTN2 (Dynactin subunit 2) up-regulates the activity of [this protein family] by relocalization.
  Evidence (PMID 25364732): ZW10 interacts with dynamitin, a subunit of the dynein-dynactin complex (Echeverri et al., 1996), thereby recruiting this motor to kinetochores

Regulated entity: Cytoplasmic_Dynein
Identifier: SIGNOR-PF67
Members: DYNC1I1, DYNLL1, DYNC1I2, DYNC1H1, DYNC2H1, DYNLRB2, DYNLL2, DYNLRB1, DYNC1LI1